# Mitotic spindle assembly checkpoint mad-1-mad-2 complex
Organism: Caenorhabditis elegans
Complex Portal accession: CPX-402
Also called: mad-1/mad-2 complex; mad-1-mad-2 core complex; mdf-1/mdf-2 complex

Acts at the spindle checkpoint, in a surveillance mechanism that mediates a delay in the onset of anaphase, until all chromosomes are properly attached to the mitotic or meiotic spindle. Required for the checkpoint response to absence of spindle tension, localising only to unattached kinetochores but not to attached kinetochores that lack tension, and participate in a bipolar orientation defect signalling pathway. Interaction between mdf-1 and bub-1 recruits the mad-1-mad-2 complex to unattached kinetochores.

Gene Ontology: mitotic spindle assembly checkpoint MAD1-MAD2 complex (GO:1990728); kinetochore (GO:0000776); meiotic spindle assembly checkpoint (GO:0033316); mitotic spindle assembly checkpoint (GO:0007094)

Components:
1. mdf-1 (UniProt G5EFM0)
2. mdf-2 (UniProt Q9NGT3)

Evidence: physical interaction evidence used in manual assertion (ECO:0000353); intact:EBI-345059
References: PMID 24567362